Schematic figure showing EMP3 signaling pathway
EMP3 negatively modulates breast cancer cell DNA replication, DNA damage repair, and stem-like properties. Kailing Zhou, et al. Cell Death Dis. 2021 Sep;12(9):844. PMC8435533, F7

EMP3 regulates autophagy, stem-like properties, DNA replication, DNA damage repair and chemoresistance through blocking PI3K-Akt pathway. Modulation of DNA replication, DNA damage repair and chemoresistance by EMP3 is dependent on YTHDC1.

Automatic matches of the figure's words to Homo sapiens gene names (unchecked): YTHDC1, EMP3, MTOR
